Candidate Homo sapiens genes, from OCR of the figure and alias matching: PPARA, HIF1A, LDHA, PDK1

Caption: Schematic summary of HIF-1 signaling in hypoxia and diabetes. Under normoxia, glucose is metabolized to pyruvate and then the pyruvate dehydrogenase complex converts pyruvate to acetyl-CoA, which enters the TCA cycle, and NADH and FADH2 are generated. Electrons derived from NADH and FADH2 are utilized by the electron transport chain to generate ATP. Under hypoxia, HIF-1 activates glycolytic genes as a critical step of metabolic adaptation to hypoxia. HIF-1 induces anaerobic glycolysis by mediating the expression of pyruvate dehydrogenase kinase 1 (PDK1), which inhibits pyruvate dehydrogenase (PDH) and induces conversion of pyruvate to lactate. Under diabetes, metabolic stress is induced by: an increased ratio of NADH/NAD+ due to an increased flux of glucose through the polyol pathway resulting in pseudohypoxia; increased expression of peroxisome proliferator-activated receptor alpha (PPARα), which induces fatty acid utilization and oxidation; increased fatty acid oxidation leading to the production of acetyl-CoA; increased production of advanced glycation end products (AGE), which leads to the irreversible modification of proteins; induction of the carbohydrate response element binding protein (ChREBP); and increased ROS production. The production of ROS is induced by oxidative stress due to the increased ratio of NADH/NAD+, and by AGE via signaling through its receptor (RAGE). ROS, ChREBP, and pseudohypoxia induce transcription of Hif1a mRNA. However, in the diabetic environment, HIF-1 signaling is negatively affected via modification of its coactivator p300, and by HIF-1α protein modifications.
Paper: HIF-1, Metabolism, and Diabetes in the Embryonic and Adult Heart. Radka Cerychova, et al. Front Endocrinol (Lausanne). 2018;9:460. PMC6104135, F3
Pathway figure: Schematic summary of HIF-1 signaling in hypoxia and diabetes
